Organism: Homo sapiens

Regulation collected from pathway and interaction resources:
1. AR (Androgen receptor) regulates transcription of [this gene product] [HTRIdb; PMID 20610535]

Intercellular roles and location: intracellular

Target: FIGN
Identifier: Q5HY92
Protein name: Fidgetin